Glycolysis in Tropheryma whipplei (strain Twist) (Whipple's bacillus)

Class: Carbohydrate degradation

Sub-pathway: D-glyceraldehyde 3-phosphate from glycerone phosphate
Step 1 of 1: Triosephosphate isomerase, gene tpiA (TWT_302), UniProt Q83GI1, EC 5.3.1.1
  D-glyceraldehyde 3-phosphate = dihydroxyacetone phosphate [RHEA:18585]
  Location: Cytoplasm
  Evidence for the pathway: by sequence model

Sub-pathway: pyruvate from D-glyceraldehyde 3-phosphate
Step 2 of 5: Phosphoglycerate kinase, gene pgk (TWT_301), UniProt Q83GI2, EC 2.7.2.3
  (2R)-3-phosphoglycerate + ATP = (2R)-3-phospho-glyceroyl phosphate + ADP [RHEA:14801]
  Location: Cytoplasm
  Evidence for the pathway: by sequence model
Step 3 of 5: 2,3-bisphosphoglycerate-dependent phosphoglycerate mutase, gene gpmA (TWT_655), UniProt Q83FQ7, EC 5.4.2.11
  (2R)-2-phosphoglycerate = (2R)-3-phosphoglycerate [RHEA:15901]
  Evidence for the pathway: by sequence model
Step 4 of 5: Enolase, gene eno (TWT_783), UniProt Q83FF7, EC 4.2.1.11
  (2R)-2-phosphoglycerate = phosphoenolpyruvate + H2O [RHEA:10164]
  Cofactors: Mg(2+)
  Location: Cytoplasm. Secreted. Cell surface
  Evidence for the pathway: by sequence model
